A drug

[Properties]
* Formula: C11H10BrN5. C4H6O6
* Exact mass: 441.0284
* Mol weight: 442.22

[Efficacy]
* Antiglaucoma, alpha-Adrenergic receptor agonist

[Diseases]
* Open-angle glaucoma

[Targets]
* ADRA2

[Pathways of the targets]
* Neuroactive ligand-receptor interaction (hsa04080)

[Class]
* Cardiovascular agent
* DG01456  Adrenergic receptor agonist
* DG01450  alpha-Adrenergic receptor agonist
* DG01449  alpha2-Adrenergic receptor agonist
* Ophthalmic agent
* DG03201  Intraocular pressure lowering agent

Name of this drug: Brimonidine tartrate (JAN/USAN)
KEGG drug D02076
Also called: Alphagan (TN)

[Classification]
* Anatomical Therapeutic Chemical (ATC) classification > D DERMATOLOGICALS > D11 OTHER DERMATOLOGICAL PREPARATIONS > D11A OTHER DERMATOLOGICAL PREPARATIONS > D11AX Other dermatologicals > D11AX21 Brimonidine
* Anatomical Therapeutic Chemical (ATC) classification > S SENSORY ORGANS > S01 OPHTHALMOLOGICALS > S01E ANTIGLAUCOMA PREPARATIONS AND MIOTICS > S01EA Sympathomimetics in glaucoma therapy > S01EA05 Brimonidine
* Anatomical Therapeutic Chemical (ATC) classification > S SENSORY ORGANS > S01 OPHTHALMOLOGICALS > S01G DECONGESTANTS AND ANTIALLERGICS > S01GA Sympathomimetics used as decongestants > S01GA07 Brimonidine
* USP drug classification > Dermatological Agents > Acne and Rosacea Agents > Acne and Rosacea Agents, Other > Brimonidine
* USP drug classification > Ophthalmic Agents > Intraocular Pressure Lowering Agents > Alpha-adrenergic Agonists, Ophthalmic > Brimonidine
* Therapeutic category of drugs in Japan > 1  Agents affecting nervous system and sensory organs > 13  Agents affecting sensory organs > 131  Ophthalmic agents > 1319  Others
* Risk category of Japanese OTC drugs > Drugs requiring guidance > New approved switch OTC drugs > Brimonidine tartrate
* Drug groups > Cardiovascular agent > DG01456  Adrenergic receptor agonist > DG01450  alpha-Adrenergic receptor agonist > DG01449  alpha2-Adrenergic receptor agonist > DG00442  Brimonidine
* Drug groups > Ophthalmic agent > DG03201  Intraocular pressure lowering agent > DG00442  Brimonidine
* Target-based classification of drugs > G Protein-coupled receptors > Rhodopsin family > Adrenaline > ADRA2
* New drug approvals in Europe [br08329.html] > European public assessment reports (EPAR) authorised medicine
* New drug approvals in Japan [br08318.html] > Drugs with new active ingredients
* Rx-to-OTC switch list in the USA [br08315.html]

[Comment]
* Clonidine derivative
* Therapeutic category: 1319
* ATC code: D11AX21 S01EA05 S01GA07
* Chemical structure group: DG00442
* Product (DG00442): D02076<JP/US>
* Product (mixture): D10298<JP/US> D10854<JP/US> D12437<JP>

[Cross-references]
* CAS: 79570-19-7
* PubChem: 7849138
* ChEBI: 51157
* LigandBox: D02076
